SBML model, repository biomodels-net/path2models: Protein processing in endoplasmic reticulum (part 1 of 2)

Organism: Homo sapiens
Annotated as: KEGG hsa04141, GO:0030433, GO:0034976

Model of “Protein processing in endoplasmic reticulum” in “Homo sapiens (human)”
The endoplasmic reticulum (ER) is a subcellular organelle where proteins are folded with the help of lumenal chaperones. Newly synthesized peptides enter the ER via the sec61 pore and are glycosylated. Correctly folded proteins are packaged into transport vesicles that shuttle them to the Golgi complex. Misfolded proteins are retained within the ER lumen in complex with molecular chaperones. Proteins that are terminally misfolded bind to BiP and are directed toward degradation through the proteasome in a process called ER-associated degradation (ERAD). Accumulation of misfolded proteins in the ER causes ER stress and activates a signaling pathway called the unfolded protein response (UPR). In certain severe situations, however, the protective mechanisms activated by the UPR are not sufficient to restore normal ER function and cells die by apoptosis.
Original Entry
KGML comment: “Creation date: Dec 27, 2011 17:58:59 +0900 (GMT+09:00)”
KGML version was: 0.71

Compartments: Protein processing in endoplasmic reticulum (size 1)

Species
- Protein export: symbol qual_Protein_export; KEGG hsa03060; GO:0043952; GO:0043953. Original Kegg Entry Protein export - Homo sapiens (human)
- Apoptosis: symbol qual_Apoptosis; KEGG hsa04210; GO:0006915. Original Kegg Entry Apoptosis - Homo sapiens (human)
- Proteasome: symbol qual_Proteasome; KEGG hsa03050; GO:0000502. Original Kegg Entry Proteasome - Homo sapiens (human)
- ATF4: symbol qual_ATF4; KEGG hsa:468; GeneID 468; OMIM:604064; Ensembl ENSG00000128272; UniProt P18848 ATF4; UniProt Q96AQ3 ATF4; hgnc HGNC:786. Original Kegg Entry Description for “ATF4, CREB-2, CREB2, TAXREB67, TXREB”: activating transcription factor 4 (tax-responsive enhancer element B67)
- DDIT3: symbol qual_DDIT3; KEGG hsa:1649; GeneID 1649; OMIM:126337; Ensembl ENSG00000175197; UniProt P35638 DDIT3; UniProt F8VS99 DDIT3; UniProt Q53YD1; hgnc HGNC:2726. Original Kegg Entry Description for “DDIT3, CEBPZ, CHOP, CHOP-10, CHOP10, GADD153, MGC4154”: DNA-damage-inducible transcript 3
- MAPK: symbol qual_MAPK; KEGG hsa:5599; KEGG hsa:5601; KEGG hsa:5602; GeneID 5599; GeneID 5601; GeneID 5602; OMIM:601158; OMIM:602896. Original Kegg Entry Description for “MAPK8, JNK, JNK1, JNK1A2, JNK21B1/2, PRKM8, SAPK1”: mitogen-activated protein kinase 8 Description for “MAPK9, JNK-55, JNK2, JNK2A, JNK2ALPHA, JNK2B, JNK2BETA, PRKM9, SAPK, p54a, p54aSAPK”: mitogen-activated protein kinase 9 (EC:2.7.11.24) Description for “MAPK10, FLJ12099, FLJ33785, JNK3, JNK3A, MGC50974, PRKM10, p493F12, p54bSAPK”: mitogen-activated protein kinase 10 (EC:2.7.11.24)
- TRAF2: symbol qual_TRAF2; KEGG hsa:7186; GeneID 7186; OMIM:601895; Ensembl ENSG00000127191; UniProt Q12933 TRAF2; hgnc HGNC:12032. Original Kegg Entry Description for “TRAF2, MGC:45012, TRAP, TRAP3”: TNF receptor-associated factor 2
- MAP3K5: symbol qual_MAP3K5; KEGG hsa:4217; GeneID 4217; OMIM:602448; Ensembl ENSG00000197442; UniProt Q99683 MAP3K5; hgnc HGNC:6857; EC 2.7.11.25. Original Kegg Entry Description for “MAP3K5, ASK1, MAPKKK5, MEKK5”: mitogen-activated protein kinase kinase kinase 5 (EC:2.7.11.25)
- MAP2K7: symbol qual_MAP2K7; KEGG hsa:5609; GeneID 5609; OMIM:603014; Ensembl ENSG00000076984; UniProt O14733 MAP2K7; hgnc HGNC:6847; EC 2.7.12.2. Original Kegg Entry Description for “MAP2K7, Jnkk2, MAPKK7, MKK7, PRKMK7”: mitogen-activated protein kinase kinase 7 (EC:2.7.12.2)
- EIF2S1: symbol qual_EIF2S1; KEGG hsa:1965; GeneID 1965; OMIM:603907; Ensembl ENSG00000134001; UniProt P05198 EIF2S1; UniProt Q53XC0; hgnc HGNC:3265. Original Kegg Entry Description for “EIF2S1, EIF-2, EIF-2A, EIF-2alpha, EIF2, EIF2A”: eukaryotic translation initiation factor 2, subunit 1 alpha, 35kDa
- CANX: symbol qual_CANX; KEGG hsa:821; GeneID 821; OMIM:114217; Ensembl ENSG00000127022; UniProt P27824 CANX; hgnc HGNC:1473. Original Kegg Entry Description for “CANX, CNX, FLJ26570, IP90, P90”: calnexin
- CALR: symbol qual_CALR; KEGG hsa:811; GeneID 811; OMIM:109091; Ensembl ENSG00000179218; UniProt P27797 CALR; hgnc HGNC:1455. Original Kegg Entry Description for “CALR, CRT, FLJ26680, RO, SSA, cC1qR”: calreticulin
- PPP1R15A: symbol qual_PPP1R15A; KEGG hsa:23645; GeneID 23645; OMIM:611048; Ensembl ENSG00000087074; UniProt O75807 PPP1R15A; hgnc HGNC:14375. Original Kegg Entry Description for “PPP1R15A, GADD34”: protein phosphatase 1, regulatory subunit 15A
- G00010: symbol qual_G00010; KEGG G00010. Original Kegg Entry Mass: 2027.8 (Asn)
- Ca2+: symbol qual_Ca2; KEGG C00076; CHEBI:29108. Original Kegg Entry Calcium ion All given names: Calcium cation Ca2+ Calcium(2+) Calcium ion Formula: Ca
- PDIA3: symbol qual_PDIA3; KEGG hsa:2923; GeneID 2923; OMIM:602046; Ensembl ENSG00000167004; UniProt P30101 PDIA3; hgnc HGNC:4606; EC 5.3.4.1. Original Kegg Entry Description for “PDIA3, ER60, ERp57, ERp60, ERp61, GRP57, GRP58, HsT17083, P58, PI-PLC”: protein disulfide isomerase family A, member 3 (EC:5.3.4.1)
- CAPN: symbol qual_CAPN; KEGG hsa:823; KEGG hsa:824; GeneID 823; GeneID 824; OMIM:114220; OMIM:114230; Ensembl ENSG00000014216; Ensembl ENSG00000162909. Original Kegg Entry Description for “CAPN1, CANP, CANP1, CANPL1, muCANP, muCL”: calpain 1, (mu/I) large subunit (EC:3.4.22.52) Description for “CAPN2, CANP2, CANPL2, CANPml, FLJ39928, mCANP”: calpain 2, (m/II) large subunit (EC:3.4.22.53)
- SEC61: symbol qual_SEC61; KEGG hsa:10952; KEGG hsa:23480; KEGG hsa:29927; KEGG hsa:55176; GeneID 10952; GeneID 23480; GeneID 29927; GeneID 55176. Original Kegg Entry Description for “SEC61B”: Sec61 beta subunit Description for “SEC61G, SSS1”: Sec61 gamma subunit Description for “SEC61A1, HSEC61, SEC61, SEC61A”: Sec61 alpha 1 subunit (S. cerevisiae) Description for “SEC61A2, FLJ10578”: Sec61 alpha 2 subunit (S. cerevisiae)
- VCP: symbol qual_VCP; KEGG hsa:7415; GeneID 7415; OMIM:601023; Ensembl ENSG00000165280; UniProt P55072 VCP; UniProt Q96IF9; hgnc HGNC:12666. Original Kegg Entry Description for “VCP, ALS14, IBMPFD, MGC131997, MGC148092, MGC8560, TERA, p97”: valosin containing protein
- STT3B: symbol qual_STT3B; KEGG hsa:1603; KEGG hsa:1650; KEGG hsa:201595; KEGG hsa:3703; KEGG hsa:6184; KEGG hsa:6185; KEGG hsa:7991; GeneID 1603. Original Kegg Entry Description for “DAD1, OST2”: defender against cell death 1 (EC:2.4.1.119) Description for “DDOST, AGER1, KIAA0115, MGC2191, OKSWcl45, OST, OST48, WBP1”: dolichyl-diphosphooligosaccharide--protein glycosyltransferase (EC:2.4.1.119) Description for “STT3B, FLJ90106, SIMP, STT3-B”: STT3, subunit of the oligosaccharyltransferase complex, homolog B (S. cerevisiae) (EC:2.4.1.119) Description for “STT3A, FLJ27038, ITM1, MGC9042, STT3-A, TMC”: STT3, subunit of the oligosaccharyltransferase complex, homolog A (S. cerevisiae) (EC:2.4.1.119) Description for “RPN1, DKFZp686B16177, OST
- EDEM: symbol qual_EDEM; KEGG hsa:55741; KEGG hsa:80267; KEGG hsa:9695; GeneID 55741; GeneID 80267; GeneID 9695; OMIM:610302; OMIM:610214. Original Kegg Entry Description for “EDEM2, C20orf31, C20orf49, FLJ10783, bA4204.1”: ER degradation enhancer, mannosidase alpha-like 2 Description for “EDEM3, C1orf22”: ER degradation enhancer, mannosidase alpha-like 3 Description for “EDEM1, EDEM, FLJ51559, FLJ51560, KIAA0212”: ER degradation enhancer, mannosidase alpha-like 1
- SEC2: symbol qual_SEC2; KEGG hsa:10427; KEGG hsa:10483; KEGG hsa:10484; KEGG hsa:10802; KEGG hsa:9632; KEGG hsa:9871; GeneID 10427; GeneID 10483. Original Kegg Entry Description for “SEC24B, MGC48822, SEC24”: SEC24 family, member B (S. cerevisiae) Description for “SEC23B, CDA-II, CDAII, CDAN2, HEMPAS”: Sec23 homolog B (S. cerevisiae) Description for “SEC23A, CLSD, MGC26267”: Sec23 homolog A (S. cerevisiae) Description for “SEC24A”: SEC24 family, member A (S. cerevisiae) Description for “SEC24C, KIAA0079”: SEC24 family, member C (S. cerevisiae) Description for “SEC24D, FLJ43974, KIAA0755”: SEC24 family, member D (S. cerevisiae)
- LMAN2: symbol qual_LMAN2; KEGG hsa:10960; GeneID 10960; OMIM:609551; Ensembl ENSG00000169223; UniProt Q12907 LMAN2; hgnc HGNC:16986. Original Kegg Entry Description for “LMAN2, C5orf8, GP36B, VIP36”: lectin, mannose-binding 2
- LMAN1: symbol qual_LMAN1; KEGG hsa:3998; GeneID 3998; OMIM:601567; Ensembl ENSG00000074695; UniProt P49257 LMAN1; hgnc HGNC:6631. Original Kegg Entry Description for “LMAN1, ERGIC-53, ERGIC53, F5F8D, FMFD1, MCFD1, MR60, gp58”: lectin, mannose-binding, 1
- UFD1L: symbol qual_UFD1L; KEGG hsa:7353; GeneID 7353; OMIM:601754; Ensembl ENSG00000070010; UniProt Q92890 UFD1; UniProt A8MW31 UFD1; UniProt Q541A5; hgnc HGNC:12520. Original Kegg Entry Description for “UFD1L, UFD1”: ubiquitin fusion degradation 1 like (yeast)
- NPLOC4: symbol qual_NPLOC4; KEGG hsa:55666; GeneID 55666; OMIM:606590; Ensembl ENSG00000182446; UniProt Q8TAT6 NPLOC4; hgnc HGNC:18261. Original Kegg Entry Description for “NPLOC4, FLJ20657, FLJ23742, KIAA1499, NPL4”: nuclear protein localization 4 homolog (S. cerevisiae)
- ERO1L: symbol qual_ERO1L; KEGG hsa:30001; KEGG hsa:56605; GeneID 30001; GeneID 56605; Ensembl ENSG00000197930; Ensembl ENSG00000086619; UniProt Q96HE7 ERO1A; UniProt Q86YB8 ERO1B. Original Kegg Entry Description for “ERO1L, ERO1-alpha, ERO1A”: ERO1-like (S. cerevisiae) Description for “ERO1LB, DKFZp779C1042, DKFZp779I0141, FLJ11003”: ERO1-like beta (S. cerevisiae)
- MAN1: symbol qual_MAN1; KEGG hsa:10905; KEGG hsa:11253; KEGG hsa:4121; KEGG hsa:57134; GeneID 10905; GeneID 11253; GeneID 4121; GeneID 57134. Original Kegg Entry Description for “MAN1A2, MAN1B”: mannosidase, alpha, class 1A, member 2 (EC:3.2.1.113) Description for “MAN1B1, ERMan1, MANA-ER, MRT15”: mannosidase, alpha, class 1B, member 1 (EC:3.2.1.113) Description for “MAN1A1, HUMM3, HUMM9, MAN9”: mannosidase, alpha, class 1A, member 1 (EC:3.2.1.113) Description for “MAN1C1, HMIC, MAN1A3, MAN1C, pp6318”: mannosidase, alpha, class 1C, member 1 (EC:3.2.1.113)
- GANAB: symbol qual_GANAB; KEGG hsa:23193; KEGG hsa:5589; GeneID 23193; GeneID 5589; OMIM:104160; OMIM:177060; Ensembl ENSG00000089597; Ensembl ENSG00000130175. Original Kegg Entry Description for “GANAB, G2AN, GLUII, KIAA0088”: glucosidase, alpha; neutral AB (EC:3.2.1.84) Description for “PRKCSH, AGE-R2, G19P1, PCLD, PKCSH, PLD1”: protein kinase C substrate 80K-H (EC:2.7.11.1)
- MOGS: symbol qual_MOGS; KEGG hsa:7841; GeneID 7841; OMIM:601336; Ensembl ENSG00000115275; UniProt Q13724 MOGS; UniProt F5H6D0 MOGS; UniProt Q58F09; hgnc HGNC:24862. Original Kegg Entry Description for “MOGS, CDG2B, GCS1”: mannosyl-oligosaccharide glucosidase
- UGGT: symbol qual_UGGT; KEGG hsa:55757; KEGG hsa:56886; GeneID 55757; GeneID 56886; OMIM:605898; OMIM:605897; Ensembl ENSG00000102595; Ensembl ENSG00000136731. Original Kegg Entry Description for “UGGT2, FLJ10873, FLJ11485, HUGT2, MGC117360, MGC150689, MGC87276, UGCGL2, UGT2”: UDP-glucose glycoprotein glucosyltransferase 2 Description for “UGGT1, FLJ21763, FLJ23671, FLJ23796, HUGT1, UGCGL1, UGT1”: UDP-glucose glycoprotein glucosyltransferase 1
- MARCH6: symbol qual_MARCH6; KEGG hsa:10299; GeneID 10299; OMIM:613297; Ensembl ENSG00000145495; UniProt O60337 MARCHF6; hgnc HGNC:30550; EC 6.3.2.19; EC 6.3.2.-. Original Kegg Entry Description for “MARCH6, DOA10, KIAA0597, MARCH-VI, RNF176, TEB4”: membrane-associated ring finger (C3HC4) 6 (EC:6.3.2.-)
- SYVN1: symbol qual_SYVN1; KEGG hsa:84447; GeneID 84447; OMIM:608046; Ensembl ENSG00000162298; UniProt Q86TM6 SYVN1; hgnc HGNC:20738; EC 6.3.2.19; EC 6.3.2.-. Original Kegg Entry Description for “SYVN1, HRD1, KIAA1810, MGC40372”: synovial apoptosis inhibitor 1, synoviolin (EC:6.3.2.-)
- UBE2G: symbol qual_UBE2G; KEGG hsa:7326; KEGG hsa:7327; GeneID 7326; GeneID 7327; OMIM:601569; OMIM:603124; Ensembl ENSG00000132388; Ensembl ENSG00000184787. Original Kegg Entry Description for “UBE2G1, E217K, UBC7, UBE2G”: ubiquitin-conjugating enzyme E2G 1 (EC:6.3.2.19) Description for “UBE2G2, UBC7”: ubiquitin-conjugating enzyme E2G 2 (EC:6.3.2.19)
- HSPA5: symbol qual_HSPA5; KEGG hsa:3309; GeneID 3309; OMIM:138120; Ensembl ENSG00000044574; UniProt P11021 HSPA5; hgnc HGNC:5238. Original Kegg Entry Description for “HSPA5, BIP, FLJ26106, GRP78, MIF2”: heat shock 70kDa protein 5 (glucose-regulated protein, 78kDa)
- N-Glycan biosynthesis: symbol qual_NGlycan_biosynthesis; KEGG hsa00510; GO:0006487. Original Kegg Entry N-Glycan biosynthesis - Homo sapiens (human)
- SEC6: symbol qual_SEC6; KEGG hsa:11231; KEGG hsa:7095; GeneID 11231; GeneID 7095; OMIM:608648; OMIM:602173; Ensembl ENSG00000025796; Ensembl ENSG00000008952. Original Kegg Entry Description for “SEC63, DNAJC23, ERdj2, PRO2507, SEC63L”: SEC63 homolog (S. cerevisiae) Description for “SEC62, Dtrp1, FLJ32803, HTP1, TLOC1, TP-1”: SEC62 homolog (S. cerevisiae)
- BAK1: symbol qual_BAK1; KEGG hsa:100289713; KEGG hsa:578; KEGG hsa:581; GeneID 578; GeneID 581; OMIM:600516; OMIM:600040; Ensembl ENSG00000030110. Original Kegg Entry Description for “BAK1, BAK, BAK-LIKE, BCL2L7, CDN1, MGC117255, MGC3887”: BCL2-antagonist/killer 1 Description for “BAX, BCL2L4”: BCL2-associated X protein
- ATF6: symbol qual_ATF6; KEGG hsa:1388; KEGG hsa:22926; GeneID 1388; GeneID 22926; OMIM:600984; OMIM:605537; Ensembl ENSG00000213676; Ensembl ENSG00000118217. Original Kegg Entry Description for “ATF6B, CREB-RP, CREBL1, FLJ10066, G13”: activating transcription factor 6 beta Description for “ATF6, ATF6A, DKFZp686P2194, FLJ21663”: activating transcription factor 6
- ERN1: symbol qual_ERN1; KEGG hsa:2081; GeneID 2081; OMIM:604033; Ensembl ENSG00000178607; UniProt O75460 ERN1; hgnc HGNC:3449; EC 2.7.11.1; EC 3.1.26.-. Original Kegg Entry Description for “ERN1, FLJ30999, IRE1, IRE1P, IRE1a, MGC163277, MGC163279, hIRE1p”: endoplasmic reticulum to nucleus signaling 1
- EIF2AK: symbol qual_EIF2AK; KEGG hsa:27102; KEGG hsa:440275; KEGG hsa:5610; KEGG hsa:9451; GeneID 27102; GeneID 440275; GeneID 5610; GeneID 9451. Original Kegg Entry Description for “EIF2AK1, HCR, HRI, KIAA1369”: eukaryotic translation initiation factor 2-alpha kinase 1 (EC:2.7.11.1) Description for “EIF2AK4, GCN2, KIAA1338”: eukaryotic translation initiation factor 2 alpha kinase 4 (EC:2.7.11.1) Description for “EIF2AK2, EIF2AK1, MGC126524, PKR, PRKR”: eukaryotic translation initiation factor 2-alpha kinase 2 (EC:2.7.11.1 2.7.10.2) Description for “EIF2AK3, DKFZp781H1925, PEK, PERK, WRS”: eukaryotic translation initiation factor 2-alpha kinase 3 (EC:2.7.11.1)
- MBTPS1: symbol qual_MBTPS1; KEGG hsa:8720; GeneID 8720; OMIM:603355; Ensembl ENSG00000140943; UniProt Q14703 MBTPS1; hgnc HGNC:15456; EC 3.4.21.112. Original Kegg Entry Description for “MBTPS1, KIAA0091, MGC138711, MGC138712, PCSK8, S1P, SKI-1”: membrane-bound transcription factor peptidase, site 1 (EC:3.4.21.112)
- MBTPS2: symbol qual_MBTPS2; KEGG hsa:51360; GeneID 51360; OMIM:300294; Ensembl ENSG00000012174; UniProt O43462 MBTPS2; hgnc HGNC:15455; EC 3.4.24.85. Original Kegg Entry Description for “MBTPS2, FLJ32174, IFAP, KFSDX, S2P”: membrane-bound transcription factor peptidase, site 2 (EC:3.4.24.85)
- XBP1: symbol qual_XBP1; KEGG hsa:7494; GeneID 7494; OMIM:194355; Ensembl ENSG00000100219; UniProt P17861 XBP1; hgnc HGNC:12801. Original Kegg Entry Description for “XBP1, TREB5, XBP2”: X-box binding protein 1
- WFS1: symbol qual_WFS1; KEGG hsa:7466; GeneID 7466; OMIM:606201; Ensembl ENSG00000109501; UniProt O76024 WFS1; hgnc HGNC:12762. Original Kegg Entry Description for “WFS1, FLJ51211, WFRS, WFS, WFSL, DFNA6, DFNA14, DFNA38”: Wolfram syndrome 1 (wolframin)
- RAD23: symbol qual_RAD23; KEGG hsa:5886; KEGG hsa:5887; GeneID 5886; GeneID 5887; OMIM:600061; OMIM:600062; Ensembl ENSG00000179262; Ensembl ENSG00000119318. Original Kegg Entry Description for “RAD23A, HHR23A, MGC111083”: RAD23 homolog A (S. cerevisiae) Description for “RAD23B, HHR23B, HR23B, P58”: RAD23 homolog B (S. cerevisiae)
- UBQLN: symbol qual_UBQLN; KEGG hsa:143630; KEGG hsa:29978; KEGG hsa:29979; KEGG hsa:50613; KEGG hsa:56893; GeneID 143630; GeneID 29978; GeneID 29979. Original Kegg Entry Description for “UBQLNL, MGC20470, MGC26958”: ubiquilin-like Description for “UBQLN2, ALS15, CHAP1, DSK2, FLJ10167, FLJ56541, N4BP4, PLIC2”: ubiquilin 2 Description for “UBQLN1, DA41, DSK2, FLJ90054, PLIC-1, UBQN, XDRP1”: ubiquilin 1 Description for “UBQLN3, TUP-1”: ubiquilin 3 Description for “UBQLN4, A1U, C1orf6, CIP75, UBIN”: ubiquilin 4
- NGLY1: symbol qual_NGLY1; KEGG hsa:55768; GeneID 55768; OMIM:610661; Ensembl ENSG00000151092; UniProt Q96IV0 NGLY1; UniProt B4DJE9 NGLY1; hgnc HGNC:17646; EC 3.5.1.52. Original Kegg Entry Description for “NGLY1, FLJ11005, FLJ12409, PNG1, PNGase”: N-glycanase 1 (EC:3.5.1.52)
- UBE2: symbol qual_UBE2; KEGG hsa:118424; KEGG hsa:51465; KEGG hsa:7326; KEGG hsa:7327; GeneID 118424; GeneID 51465; GeneID 7326; GeneID 7327. Original Kegg Entry Description for “UBE2J2, NCUBE-2, NCUBE2, PRO2121”: ubiquitin-conjugating enzyme E2, J2 (EC:6.3.2.19) Description for “UBE2J1, HSPC153, HSPC205, HSU93243, MGC12555, NCUBE-1, NCUBE1, UBC6, Ubc6p”: ubiquitin-conjugating enzyme E2, J1, U (EC:6.3.2.19) Description for “UBE2G1, E217K, UBC7, UBE2G”: ubiquitin-conjugating enzyme E2G 1 (EC:6.3.2.19) Description for “UBE2G2, UBC7”: ubiquitin-conjugating enzyme E2G 2 (EC:6.3.2.19)
- UBE4B: symbol qual_UBE4B; KEGG hsa:10277; GeneID 10277; OMIM:613565; Ensembl ENSG00000130939; UniProt O95155 UBE4B; UniProt A8K8S9 UBE4B; hgnc HGNC:12500; EC 6.3.2.19. Original Kegg Entry Description for “UBE4B, E4, HDNB1, KIAA0684, UBOX3, UFD2, UFD2A”: ubiquitination factor E4B
- YOD1: symbol qual_YOD1; KEGG hsa:55432; GeneID 55432; OMIM:612023; Ensembl ENSG00000180667; UniProt Q5VVQ6 YOD1; hgnc HGNC:25035; EC 3.4.19.12; EC 3.1.2.-. Original Kegg Entry Description for “YOD1, DKFZp451J1719, DUBA8, OTUD2, PRO0907”: YOD1 OTU deubiquinating enzyme 1 homolog (S. cerevisiae) (EC:3.4.19.12)
- ATXN3: symbol qual_ATXN3; KEGG hsa:4287; KEGG hsa:92552; GeneID 4287; GeneID 92552; OMIM:607047; Ensembl ENSG00000066427; Ensembl ENSG00000123594; UniProt P54252 ATXN3. Original Kegg Entry Description for “ATXN3, AT3, ATX3, JOS, MJD, MJD1, SCA3”: ataxin 3 (EC:3.4.19.12) Description for “ATXN3L, FLJ59638, MGC168806, MGC168807, MJDL”: ataxin 3-like (EC:3.4.19.12)
- PLAA: symbol qual_PLAA; KEGG hsa:9373; GeneID 9373; OMIM:603873; Ensembl ENSG00000137055; UniProt Q9Y263 PLAA; hgnc HGNC:9043. Original Kegg Entry Description for “PLAA, DOA1, FLJ11281, FLJ12699, PLA2P, PLAP”: phospholipase A2-activating protein
- HSPA: symbol qual_HSPA; KEGG hsa:3303; KEGG hsa:3304; KEGG hsa:3305; KEGG hsa:3306; KEGG hsa:3310; KEGG hsa:3312; GeneID 3303; GeneID 3304. Original Kegg Entry Description for “HSPA1A, FLJ54303, FLJ54370, FLJ54392, FLJ54408, FLJ75127, HSP70-1, HSP70-1A, HSP70I, HSP72, HSPA1, HSPA1B”: heat shock 70kDa protein 1A Description for “HSPA1B, FLJ54328, HSP70-1B, HSP70-2, HSPA1A”: heat shock 70kDa protein 1B Description for “HSPA1L, HSP70-1L, HSP70-HOM, HSP70T, hum70t”: heat shock 70kDa protein 1-like Description for “HSPA2, HSP70-2, HSP70-3”: heat shock 70kDa protein 2 Description for “HSPA6”: heat shock 70kDa protein 6 (HSP70B') Description for “HSPA8, HSC54, HSC70, HSC71, HSP71, HSP73, HSPA10, LAP1, MGC131511, MGC29929, NIP71”: heat sh